(15S)-hydroperoxy-(5Z,8Z,11Z,13E,17Z)-eicosapentaenoate + 2 glutathione = (15S)-hydroxy-(5Z,8Z,11Z,13E,17Z)-eicosapentaenoate + glutathione disulfide + H2O
Rhea reaction RHEA:76707

Left side:
- (15S)-hydroperoxy-(5Z,8Z,11Z,13E,17Z)-eicosapentaenoate [(5Z,8Z,11Z,13E,15S,17Z)-15-hydroperoxy-5,8,11,13,17-eicosapentaenoate(1−)]: CHEBI:194369; formula C20H29O4, charge -1; SMILES CC/C=C\C[C@@H](/C=C/C=C\C/C=C\C/C=C\CCCC(=O)[O-])OO
- 2 x glutathione [glutathionate(1−)]: CHEBI:57925; formula C10H16N3O6S, charge -1; SMILES [NH3+][C@@H](CCC(=O)N[C@@H](CS)C(=O)NCC(=O)[O-])C(=O)[O-]
Right side:
- (15S)-hydroxy-(5Z,8Z,11Z,13E,17Z)-eicosapentaenoate [15(S)-HEPE(1−)]: CHEBI:132087; formula C20H29O3, charge -1; SMILES CC/C=C\C[C@H](O)/C=C/C=C\C/C=C\C/C=C\CCCC(=O)[O-]
- glutathione disulfide [glutathione disulfide(2−)]: CHEBI:58297; formula C20H30N6O12S2, charge -2; SMILES [NH3+][C@@H](CCC(=O)N[C@@H](CSSC[C@H](NC(=O)CC[C@H]([NH3+])C(=O)[O-])C(=O)NCC(=O)[O-])C(=O)NCC(=O)[O-])C(=O)[O-]
- H2O [water]: CHEBI:15377; formula H2O, charge 0; SMILES O
Reaction SMILES (left to right): CC/C=C\C[C@@H](/C=C/C=C\C/C=C\C/C=C\CCCC(=O)[O-])OO.[NH3+][C@@H](CCC(=O)N[C@@H](CS)C(=O)NCC(=O)[O-])C(=O)[O-].[NH3+][C@@H](CCC(=O)N[C@@H](CS)C(=O)NCC(=O)[O-])C(=O)[O-]>>CC/C=C\C[C@H](O)/C=C/C=C\C/C=C\C/C=C\CCCC(=O)[O-].[NH3+][C@@H](CCC(=O)N[C@@H](CSSC[C@H](NC(=O)CC[C@H]([NH3+])C(=O)[O-])C(=O)NCC(=O)[O-])C(=O)NCC(=O)[O-])C(=O)[O-].[H]O[H]
Status: approved, chemically balanced.
Gene Ontology function: GO:0047066 phospholipid-hydroperoxide glutathione peroxidase activity
Specific form of: a hydroperoxy polyunsaturated fatty acid + 2 glutathione = a hydroxy polyunsaturated fatty acid + glutathione disulfide + H2O (RHEA:19057)

Enzymes curated in Swiss-Prot (20 proteins, 12 organisms):
- Homo sapiens (Human): GPX1, Glutathione peroxidase 1 (P07203; physiological direction left-to-right; experimental; PMID:36608588); GPX4, Phospholipid hydroperoxide glutathione peroxidase GPX4 (P36969; physiological direction left-to-right; experimental; PMID:36608588)
- Bos taurus (Bovine): GPX1, Glutathione peroxidase 1 (P00435; physiological direction left-to-right; by similarity); GPX4, Phospholipid hydroperoxide glutathione peroxidase (Q9N2J2; physiological direction left-to-right; by similarity)
- Callithrix jacchus (White-tufted-ear marmoset) (Simia Jacchus): GPX1, Glutathione peroxidase 1 (Q0EF99; physiological direction left-to-right; by similarity); GPX4, Phospholipid hydroperoxide glutathione peroxidase (Q32QL6; physiological direction left-to-right; by similarity)
- Hylobates lar (Lar gibbon) (White-handed gibbon): GPX4, Phospholipid hydroperoxide glutathione peroxidase (Q4AEH1; physiological direction left-to-right; by similarity)
- Macaca fuscata fuscata (Japanese macaque): GPX4, Phospholipid hydroperoxide glutathione peroxidase (Q4AEH0; physiological direction left-to-right; by similarity); GPX1, Glutathione peroxidase 1 (Q865R2; physiological direction left-to-right; by similarity)
- Mus musculus (Mouse): Gpx4, Phospholipid hydroperoxide glutathione peroxidase GPX4 (O70325; physiological direction left-to-right; by similarity); Gpx1, Glutathione peroxidase 1 (P11352; physiological direction left-to-right; by similarity)
- Oryctolagus cuniculus (Rabbit): GPX1, Glutathione peroxidase 1 (P11909; physiological direction left-to-right; by similarity)
- Pan troglodytes (Chimpanzee): GPX1, Glutathione peroxidase 1 (Q0EFA0; physiological direction left-to-right; by similarity)
- Pongo pygmaeus (Bornean orangutan): GPX4, Phospholipid hydroperoxide glutathione peroxidase (Q4AEH2; physiological direction left-to-right; by similarity); GPX1, Glutathione peroxidase 1 (Q4AEI3; physiological direction left-to-right; by similarity)
- Rattus norvegicus (Rat): Gpx1, Glutathione peroxidase 1 (P04041; physiological direction left-to-right; by similarity); Gpx4, Phospholipid hydroperoxide glutathione peroxidase (P36970; physiological direction left-to-right; by similarity)
- Sapajus apella (Brown-capped capuchin) (Cebus apella): GPX1, Glutathione peroxidase 1 (Q4AEI1; physiological direction left-to-right; by similarity)
- Sus scrofa (Pig): GPX4, Phospholipid hydroperoxide glutathione peroxidase (P36968; physiological direction left-to-right; by similarity); GPX1, Glutathione peroxidase 1 (Q8MJ14; physiological direction left-to-right; by similarity)

Literature: PMID:36608588
